Pathway: fatty acid biosynthesis
Organism: Burkholderia mallei (strain NCTC 10247)

Class: Lipid metabolism

Member: Acyl carrier protein, gene acpP (BMA10247_1799), UniProt A3MM52
  Location: Cytoplasm
  Function: Carrier of the growing fatty acid chain in fatty acid biosynthesis.
  Evidence for the pathway: by sequence model
Member: Beta-ketoacyl-[acyl-carrier-protein] synthase III, gene fabH (BMA10247_1802), UniProt A3MM55, EC 2.3.1.180
  malonyl-[ACP] + acetyl-CoA + H(+) = 3-oxobutanoyl-[ACP] + CO2 + CoA [RHEA:12080]
  Location: Cytoplasm
  Evidence for the pathway: by sequence model
Member: Enoyl-[acyl-carrier-protein] reductase [NADH], gene fabV (BMA10247_0692), UniProt A3MJ23, EC 1.3.1.9
  a 2,3-saturated acyl-[ACP] + NAD(+) = a (2E)-enoyl-[ACP] + NADH + H(+) [RHEA:10240]
  Function: Involved in the final reduction of the elongation cycle of fatty acid synthesis (FAS II). Catalyzes the reduction of a carbon-carbon double bond in an enoyl moiety that is covalently linked to an acyl carrier protein (ACP).
  Evidence for the pathway: by sequence model
